Relations of Homo sapiens ILKAP in Comparative Toxicogenomics Database, through Pathway Commons
Pathway Commons computed the links between genes from records about chemicals. Many just mean that two genes share a chemical or a treatment in the cited papers.

ILKAP has its state changed by ABCC1 [PMID 12018890, 23052202, 26598702]; AQP9 [PMID 15336539, 16968895, 19100828, 23563754, 25953102, 26598702]; CSF3 [PMID 22940758, 26598702]; OGA; SLC2A1 [PMID 17064664, 26598702].
ILKAP is affected by Arsenic Trioxide [PMID 26598702]; CGP 52608 [PMID 28238834]; FR900359 [PMID 37730182]; N(alpha)-methyl-L-tryptophan [PMID 31054353]; Resveratrol [PMID 23557933]; all-trans-retinoic acid [PMID 17218384]; benzo[a]pyrene [PMID 27901495, 33278487]; bisphenol A [PMID 29275510, 30816183]; caffeine [PMID 35688186]; cyclosporin A [PMID 20106945]; enzyme inhibitor [PMID 23301498]; ivermectin [PMID 32959892]; silicon dioxide [PMID 25895662]; valproic acid [PMID 17963808, 23179753, 25979313].
ILKAP is in a complex with RORA.